iECIAI1_1343: Transport, Inner Membrane (part 2 of 3)
Organism: Escherichia coli IAI1
341 reactions and 246 genes.
The model file names no subsystems; reactions are grouped by the subsystem or pathway that their identifiers have in BiGG, VMH, KEGG or MetaCyc, so a group may be only a fragment of its pathway.

- D-Galactose [periplasm] + H+ [periplasm] -> D-Galactose [cytosol] + H+ [cytosol]. D-galactose transport in via proton symport (periplasm), encoded by galP [ECIAI1_3076]. Rhea 29019, 29022; MetaNetX MNXR100026.
- D-Fructose [periplasm] + Phosphoenolpyruvate [cytosol] -> D-Fructose 6-phosphate [cytosol] + Pyruvate [cytosol]. Fructose transport via PEP:Pyr PTS (f6p generating) (periplasm), encoded by manX [ECIAI1_1886] and manY [ECIAI1_1887] and manZ [ECIAI1_1888] and ptsH [ECIAI1_2473] and ptsI [ECIAI1_2474]. MetaNetX MNXR99662.
- D-Fructose [periplasm] + Phosphoenolpyruvate [cytosol] -> D-Fructose 1-phosphate [cytosol] + Pyruvate [cytosol]. D-fructose transport via PEP:Pyr PTS (periplasm), encoded by fruA [ECIAI1_2247] and fruB [ECIAI1_2249] and ptsH [ECIAI1_2473] and ptsI [ECIAI1_2474]. MetaNetX MNXR99661.
- D-Glucosamine 6-phosphate [periplasm] + 2 Phosphate [cytosol] -> D-Glucosamine 6-phosphate [cytosol] + 2 Phosphate [periplasm]. D-Glucosamine 6-phosphate transport via phosphate antiport (periplasm), encoded by uhpT [ECIAI1_3842]. MetaNetX MNXR100032.
- L-Fucose [periplasm] + H+ [periplasm] <-> L-Fucose [cytosol] + H+ [cytosol]. L-fucose transport via proton symport (periplasm), encoded by fucP [ECIAI1_2911]. MetaNetX MNXR99703.
- D-Glucosamine [periplasm] + Phosphoenolpyruvate [cytosol] -> D-Glucosamine 6-phosphate [cytosol] + Pyruvate [cytosol]. D-glucosamine transport via PEP:Pyr PTS (periplasm), encoded by manX [ECIAI1_1886] and manY [ECIAI1_1887] and manZ [ECIAI1_1888] and ptsH [ECIAI1_2473] and ptsI [ECIAI1_2474]. MetaNetX MNXR100034.
- Glycolate C2H3O3 [periplasm] + H+ [periplasm] <-> Glycolate C2H3O3 [cytosol] + H+ [cytosol]. Glycolate transport via proton symport, reversible (periplasm), encoded by yghK [ECIAI1_3116]. Rhea 29414, 29413; MetaNetX MNXR100334.
- Glycolate C2H3O3 [periplasm] + Sodium [periplasm] -> Glycolate C2H3O3 [cytosol] + Sodium [cytosol]. Glycolate transport via sodium symport (periplasm), encoded by actP [ECIAI1_4300]. MetaNetX MNXR100335.
- D-Gluconate [periplasm] + H+ [periplasm] <-> D-Gluconate [cytosol] + H+ [cytosol]. D-gluconate transport via proton symport, reversible (periplasm), encoded by gntP [ECIAI1_4537] or gntU [ECIAI1_3581] or gntT [ECIAI1_3559]. Rhea 28834, 28831; MetaNetX MNXR100209.
- D-Glucarate [periplasm] + H+ [periplasm] <-> D-Glucarate [cytosol] + H+ [cytosol]. D-glucarate transport via proton symport, reversible (periplasm), encoded by garP [ECIAI1_3275] or gudP [ECIAI1_2897]. MetaNetX MNXR100221.
- Glycerol [cytosol] <-> Glycerol [periplasm]. Glycerol transport via channel (periplasm), encoded by glpF [ECIAI1_4132] (can also be spontaneous). Rhea 29676, 29678; MetaNetX MNXR100343.
- Glycine [periplasm] + H+ [periplasm] -> Glycine [cytosol] + H+ [cytosol]. Glycine transport in via proton symport (periplasm), encoded by cycA [ECIAI1_4442] or yeaV [ECIAI1_1870]. Rhea 28901, 28902; MetaNetX MNXR100368.
- Glycine [periplasm] + H+ [periplasm] <-> Glycine [cytosol] + H+ [cytosol]. Glycine transport in via proton symport (periplasm), no gene assigned. Rhea 28901, 28902; MetaNetX MNXR100368.
- D-Glucuronate [periplasm] + H+ [periplasm] <-> D-Glucuronate [cytosol] + H+ [cytosol]. D-glucuronate transport via proton symport, reversible (periplasm), encoded by kdgT [ECIAI1_4115] or exuT [ECIAI1_3239]. Rhea 28956, 28958; MetaNetX MNXR100234.
- Glycine [periplasm] + Sodium [periplasm] -> Glycine [cytosol] + Sodium [cytosol]. Glycine transport in via sodium symport (periplasm), encoded by yaaJ [ECIAI1_0007]. MetaNetX MNXR100351.
- ATP C10H12N5O13P3 [cytosol] + D-Glucose [periplasm] + H2O [cytosol] -> ADP C10H12N5O10P2 [cytosol] + D-Glucose [cytosol] + H+ [cytosol] + Phosphate [cytosol]. D-glucose transport via ABC system (periplasm) (EC 3.6.3.17), encoded by mglA [ECIAI1_2226] and mglB [ECIAI1_2227] and mglC [ECIAI1_2225]. MetaNetX MNXR100236.
- D-Glucose [periplasm] + Phosphoenolpyruvate [cytosol] -> D-Glucose 6-phosphate [cytosol] + Pyruvate [cytosol]. D-glucose transport via PEP:Pyr PTS (periplasm), encoded by (crr [ECIAI1_2475] and malX [ECIAI1_1672] and ptsH [ECIAI1_2473] and ptsI [ECIAI1_2474]) or (crr [ECIAI1_2475] and ptsG [ECIAI1_1137] and ptsH [ECIAI1_2473] and ptsI [ECIAI1_2474]) or (manX [ECIAI1_1886] and manY [ECIAI1_1887] and manZ [ECIAI1_1888] and ptsH [ECIAI1_2473] and ptsI [ECIAI1_2474]). MetaNetX MNXR100237.
- D-Glucose [periplasm] + H+ [periplasm] -> D-Glucose [cytosol] + H+ [cytosol]. D-glucose transport in via proton symport (periplasm), encoded by galP [ECIAI1_3076]. MetaNetX MNXR100238.
- ATP C10H12N5O13P3 [cytosol] + L-Glutamine [periplasm] + H2O [cytosol] -> ADP C10H12N5O10P2 [cytosol] + L-Glutamine [cytosol] + H+ [cytosol] + Phosphate [cytosol]. L-glutamine transport via ABC system (periplasm) (EC 3.6.3.21), encoded by glnH [ECIAI1_0849] and glnP [ECIAI1_0848] and glnQ [ECIAI1_0847]. Rhea 29895, 29897; MetaNetX MNXR100258.
- Guanosine [periplasm] + H+ [periplasm] -> Guanosine [cytosol] + H+ [cytosol]. Guanosine transport in via proton symport (periplasm), encoded by nupG [ECIAI1_3097]. MetaNetX MNXR100434.
- ATP C10H12N5O13P3 [cytosol] + L-Glutamate [periplasm] + H2O [cytosol] -> ADP C10H12N5O10P2 [cytosol] + L-Glutamate [cytosol] + H+ [cytosol] + Phosphate [cytosol]. L-glutamate transport via ABC system (periplasm) (EC 3.6.3.21), encoded by gltI [ECIAI1_0639] and gltJ [ECIAI1_0638] and gltK [ECIAI1_0637] and gltL [ECIAI1_0636]. Rhea 29038, 29035; MetaNetX MNXR100299.
- 4-Aminobutanoate [cytosol] + L-Glutamate [periplasm] <-> 4-Aminobutanoate [periplasm] + L-Glutamate [cytosol]. 4-aminobutyrate/glutamate antiport (periplasm), encoded by gadC [ECIAI1_1502]. Rhea 28919, 28920; MetaNetX MNXR100276.
- 4-Aminobutanoate [periplasm] + H+ [periplasm] -> 4-Aminobutanoate [cytosol] + H+ [cytosol]. 4-aminobutyrate transport in via proton symport (periplasm), encoded by gabP [ECIAI1_2759]. Rhea 28916, 28917; MetaNetX MNXR94994.
- L-Glutamate [periplasm] + H+ [periplasm] <-> L-Glutamate [cytosol] + H+ [cytosol]. L-glutamate transport via proton symport, reversible (periplasm), encoded by gltP [ECIAI1_4311]. MetaNetX MNXR100300.
- L-Glutamate [periplasm] + Sodium [periplasm] -> L-Glutamate [cytosol] + Sodium [cytosol]. Na+/glutamate symport (periplasm), encoded by gltS [ECIAI1_3826]. Rhea 29034, 29033; MetaNetX MNXR100285.
- D-Glyceraldehyde [periplasm] <-> D-Glyceraldehyde [cytosol]. Glyceraldehyde facilitated diffusion (periplasm), encoded by glpF [ECIAI1_4132]. MetaNetX MNXR100311.
- ATP C10H12N5O13P3 [cytosol] + Glycine betaine [periplasm] + H2O [cytosol] -> ADP C10H12N5O10P2 [cytosol] + Glycine betaine [cytosol] + H+ [cytosol] + Phosphate [cytosol]. Glycine betaine transport via ABC system (periplasm), encoded by yehW [ECIAI1_2206] and yehX [ECIAI1_2207] and yehY [ECIAI1_2208] and yehZ [ECIAI1_2209]. Rhea 32784, 32785; MetaNetX MNXR100314.
- Glycine betaine [periplasm] + H+ [periplasm] -> Glycine betaine [cytosol] + H+ [cytosol]. Glycine betaine transport via proton symport (periplasm), encoded by yeaV [ECIAI1_1870] or proP [ECIAI1_4340]. MetaNetX MNXR100315.
- ATP C10H12N5O13P3 [cytosol] + Glycerol 2-phosphate [periplasm] + H2O [cytosol] -> ADP C10H12N5O10P2 [cytosol] + Glycerol 2-phosphate [cytosol] + H+ [cytosol] + Phosphate [cytosol]. Sn-Glycerol 2-phosphate transport via ABC system (periplasm), encoded by ugpA [ECIAI1_3596] and ugpB [ECIAI1_3597] and ugpC [ECIAI1_3594] and ugpE [ECIAI1_3595]. Rhea 34761, 34759; MetaNetX MNXR100318.
- ATP C10H12N5O13P3 [cytosol] + Glycerol 3-phosphate [periplasm] + H2O [cytosol] -> ADP C10H12N5O10P2 [cytosol] + Glycerol 3-phosphate [cytosol] + H+ [cytosol] + Phosphate [cytosol]. Sn-Glycerol 3-phosphate transport via ABC system (periplasm) (EC 3.6.3.20), encoded by ugpA [ECIAI1_3596] and ugpB [ECIAI1_3597] and ugpC [ECIAI1_3594] and ugpE [ECIAI1_3595]. Rhea 21669, 21670; MetaNetX MNXR100320.
- Glycerol 3-phosphate [periplasm] + Phosphate [cytosol] -> Glycerol 3-phosphate [cytosol] + Phosphate [periplasm]. Glycerol-3-phosphate : phosphate antiporter (periplasm), encoded by glpT [ECIAI1_2318]. Rhea 29016, 29015; MetaNetX MNXR100321.
- Guanine [periplasm] + H+ [periplasm] -> Guanine [cytosol] + H+ [cytosol]. Guanine transport in via proton symport (periplasm), encoded by yicE [ECIAI1_3828]. MetaNetX MNXR100466.
- Guanine [periplasm] <-> Guanine [cytosol]. Guanine transport via diffusion (periplasm), no gene assigned. MetaNetX MNXR100465.
- (R)-Glycerate [periplasm] + H+ [periplasm] <-> (R)-Glycerate [cytosol] + H+ [cytosol]. D-glycerate transport via proton symport, reversible (periplasm), encoded by gudP [ECIAI1_2897] or garP [ECIAI1_3275]. MetaNetX MNXR100322.
- H2O [periplasm] <-> H2O [cytosol]. H2O transport via diffusion (periplasm), encoded by aqpZ [ECIAI1_0915] (can also be spontaneous). Rhea 29668, 29669; MetaNetX MNXR98641.
- H+ [periplasm] + Hexanoate (n-C6:0) [periplasm] <-> H+ [cytosol] + Hexanoate (n-C6:0) [cytosol]. Hexanoate transport via proton symport, reversible (periplasm), no gene assigned. MetaNetX MNXR100622.
- Hydrogen sulfide [cytosol] -> Hydrogen sulfide [periplasm]. H2s transport (periplasm), spontaneous (no gene). MetaNetX MNXR100494.
- Hydrogen [periplasm] <-> Hydrogen [cytosol]. Hydrogen transport diffusion (periplasm), spontaneous (no gene). MetaNetX MNXR100495.
- ATP C10H12N5O13P3 [cytosol] + H2O [cytosol] + L-Histidine [periplasm] -> ADP C10H12N5O10P2 [cytosol] + H+ [cytosol] + L-Histidine [cytosol] + Phosphate [cytosol]. L-histidine transport via ABC system (periplasm) (EC 3.6.3.21), encoded by hisJ [ECIAI1_2385] and hisM [ECIAI1_2383] and hisP [ECIAI1_2382] and hisQ [ECIAI1_2384]. Rhea 29893, 29894; MetaNetX MNXR100644.
- H+ [periplasm] + L-Histidine [periplasm] <-> H+ [cytosol] + L-Histidine [cytosol]. L-histidine reversible transport via proton symport (periplasm), encoded by aroP [ECIAI1_0109]. Rhea 37049, 37050; MetaNetX MNXR100645.
- H+ [periplasm] + L-Homoserine [cytosol] -> H+ [cytosol] + L-Homoserine [periplasm]. L-homoserineserine efflux via proton symport, encoded by rhtA [ECIAI1_0851] or rhtB [ECIAI1_4018]. Rhea 29004, 29003; MetaNetX MNXR100676.
- ATP C10H12N5O13P3 [cytosol] + H2O [cytosol] + KDO(2)-lipid IV(A) [cytosol] -> ADP C10H12N5O10P2 [cytosol] + H+ [cytosol] + KDO(2)-lipid IV(A) [periplasm] + Phosphate [cytosol]. KDO(2)-lipid IV A transport via ABC system (periplasm), encoded by msbA [ECIAI1_0955]. Rhea 35248, 35249; MetaNetX MNXR100899.
- Hypoxanthine [periplasm] <-> Hypoxanthine [cytosol]. Hypoxanthine transport (periplasm), no gene assigned. MetaNetX MNXR100749.
- H+ [periplasm] + L-Lactate [periplasm] <-> H+ [cytosol] + L-Lactate [cytosol]. L-lactate reversible transport via proton symport (periplasm), encoded by yghK [ECIAI1_3116]. Rhea 29418, 29415; MetaNetX MNXR101277.
- H+ [periplasm] + L-Idonate [periplasm] <-> H+ [cytosol] + L-Idonate [cytosol]. L-idonate transport via proton symport, reversible (periplasm) (EC 3.6.3), no gene assigned. Rhea 29572, 29573; MetaNetX MNXR100803.
- L-alanine-D-glutamate [periplasm] + H+ [periplasm] -> L-alanine-D-glutamate [cytosol] + H+ [cytosol]. L-alanyl-D-glutamate transport in via proton symport (periplasm), encoded by ydgR [ECIAI1_1686] or yhiP [ECIAI1_3641] or yjdL [ECIAI1_4363] or ybgH [ECIAI1_0683]. Rhea 35123, 35126; MetaNetX MNXR101004.
- L-alanine-L-glutamate [periplasm] + H+ [periplasm] -> L-alanine-L-glutamate [cytosol] + H+ [cytosol]. L-alanyl-L-glutamate transport in via proton symport (periplasm), encoded by ydgR [ECIAI1_1686] or yhiP [ECIAI1_3641] or yjdL [ECIAI1_4363] or ybgH [ECIAI1_0683]. Rhea 35131, 35132; MetaNetX MNXR101006.
- ATP C10H12N5O13P3 [cytosol] + H2O [cytosol] + L-Isoleucine [periplasm] -> ADP C10H12N5O10P2 [cytosol] + H+ [cytosol] + L-Isoleucine [cytosol] + Phosphate [cytosol]. L-isoleucine transport via ABC system (periplasm), encoded by livF [ECIAI1_3598] and livG [ECIAI1_3599] and livH [ECIAI1_3601] and livJ [ECIAI1_3606] and livM [ECIAI1_3600]. Rhea 29820, 29819; MetaNetX MNXR100821.
- H+ [periplasm] + L-Isoleucine [periplasm] <-> H+ [cytosol] + L-Isoleucine [cytosol]. L-isoleucine reversible transport via proton symport (periplasm), encoded by brnQ [ECIAI1_0401]. MetaNetX MNXR100822.
- Myo-Inositol [periplasm] + Sodium [periplasm] -> Myo-Inositol [cytosol] + Sodium [cytosol]. Na+/myo-inositol symporter (periplasm), encoded by yidK [ECIAI1_3857]. MetaNetX MNXR100840.
- H+ [periplasm] + Inosine [periplasm] -> H+ [cytosol] + Inosine [cytosol]. Inosine transport in via proton symport (periplasm), encoded by nupG [ECIAI1_3097]. Rhea 29965, 29964; MetaNetX MNXR100850.
- ATP C10H12N5O13P3 [cytosol] + H2O [cytosol] + Isethionic acid [periplasm] -> ADP C10H12N5O10P2 [cytosol] + H+ [cytosol] + Isethionic acid [cytosol] + Phosphate [cytosol]. Isethionate transport via ABC system (periplasm), encoded by (tauA [ECIAI1_0364] and tauB [ECIAI1_0365] and tauC [ECIAI1_0366]) or (ssuA [ECIAI1_0977] and ssuB [ECIAI1_0974] and ssuC [ECIAI1_0975]). MetaNetX MNXR100880.
- ATP C10H12N5O13P3 [cytosol] + H2O [cytosol] + L-Leucine [periplasm] -> ADP C10H12N5O10P2 [cytosol] + H+ [cytosol] + L-Leucine [cytosol] + Phosphate [cytosol]. L-leucine transport via ABC system (periplasm), encoded by (livF [ECIAI1_3598] and livG [ECIAI1_3599] and livH [ECIAI1_3601] and livJ [ECIAI1_3606] and livM [ECIAI1_3600]) or (livF [ECIAI1_3598] and livG [ECIAI1_3599] and livH [ECIAI1_3601] and livK [ECIAI1_3602] and livM [ECIAI1_3600]). Rhea 29810, 29808; MetaNetX MNXR101054.
- H+ [periplasm] + L-Leucine [periplasm] <-> H+ [cytosol] + L-Leucine [cytosol]. L-leucine reversible transport via proton symport (periplasm), encoded by brnQ [ECIAI1_0401]. MetaNetX MNXR101055.
- H+ [periplasm] + Lipoate [periplasm] -> H+ [cytosol] + Lipoate [cytosol]. Lipoate transport via proton symport (periplasm), no gene assigned. MetaNetX MNXR101091.
- Formaldehyde [periplasm] <-> Formaldehyde [cytosol]. Formaldehyde transport via diffusion (periplasm), spontaneous (no gene). MetaNetX MNXR99238.
- D-Mannose [periplasm] + Phosphoenolpyruvate [cytosol] -> D-Mannose 6-phosphate [cytosol] + Pyruvate [cytosol]. D-mannose transport via PEP:Pyr PTS (periplasm), encoded by manX [ECIAI1_1886] and manY [ECIAI1_1887] and manZ [ECIAI1_1888] and ptsH [ECIAI1_2473] and ptsI [ECIAI1_2474]. MetaNetX MNXR101401.
- H+ [periplasm] + L-Lyxose [periplasm] -> H+ [cytosol] + L-Lyxose [cytosol]. L-Lyxose transport via proton symport (periplasm), encoded by rhaT [ECIAI1_4113]. MetaNetX MNXR101271.
- 2 H+ [periplasm] + D-Malate [periplasm] -> 2 H+ [cytosol] + D-Malate [cytosol]. D-Malate transport via proton symport (2 H) (periplasm), encoded by dctA [ECIAI1_3679]. Rhea 28715, 28716; MetaNetX MNXR101340.
- ATP C10H12N5O13P3 [cytosol] + H2O [cytosol] + Maltohexaose [periplasm] -> ADP C10H12N5O10P2 [cytosol] + H+ [cytosol] + Maltohexaose [cytosol] + Phosphate [cytosol]. Maltohexaose transport via ABC system (periplasm), encoded by malE [ECIAI1_4262] and malF [ECIAI1_4261] and malG [ECIAI1_4260] and malK [ECIAI1_4264]. MetaNetX MNXR101353.
- ATP C10H12N5O13P3 [cytosol] + H2O [cytosol] + Maltopentaose [periplasm] -> ADP C10H12N5O10P2 [cytosol] + H+ [cytosol] + Maltopentaose [cytosol] + Phosphate [cytosol]. Maltopentaose transport via ABC system (periplasm), encoded by malE [ECIAI1_4262] and malF [ECIAI1_4261] and malG [ECIAI1_4260] and malK [ECIAI1_4264]. MetaNetX MNXR101355.
- ATP C10H12N5O13P3 [cytosol] + H2O [cytosol] + Maltotriose C18H32O16 [periplasm] -> ADP C10H12N5O10P2 [cytosol] + H+ [cytosol] + Maltotriose C18H32O16 [cytosol] + Phosphate [cytosol]. Maltotriose transport via ABC system (periplasm) (EC 3.6.3), encoded by malE [ECIAI1_4262] and malF [ECIAI1_4261] and malG [ECIAI1_4260] and malK [ECIAI1_4264]. MetaNetX MNXR101358.
- ATP C10H12N5O13P3 [cytosol] + H2O [cytosol] + Maltotetraose [periplasm] -> ADP C10H12N5O10P2 [cytosol] + H+ [cytosol] + Maltotetraose [cytosol] + Phosphate [cytosol]. Maltotetraose transport via ABC system (periplasm) (EC 3.6.3), encoded by malE [ECIAI1_4262] and malF [ECIAI1_4261] and malG [ECIAI1_4260] and malK [ECIAI1_4264]. MetaNetX MNXR101360.
- Methanol [periplasm] <-> Methanol [cytosol]. Methanol reversible transport via diffusion (periplasm), spontaneous (no gene). Rhea 34873, 34872; MetaNetX MNXR101464.
- ATP C10H12N5O13P3 [cytosol] + H2O [cytosol] + D-Methionine [periplasm] -> ADP C10H12N5O10P2 [cytosol] + H+ [cytosol] + D-Methionine [cytosol] + Phosphate [cytosol]. D-methionine transport via ABC system (periplasm), encoded by metI [ECIAI1_0200] and metN [ECIAI1_0201] and metQ [ECIAI1_0199]. Rhea 29770, 29767; MetaNetX MNXR101472.
- ATP C10H12N5O13P3 [cytosol] + H2O [cytosol] + Maltose C12H22O11 [periplasm] -> ADP C10H12N5O10P2 [cytosol] + H+ [cytosol] + Maltose C12H22O11 [cytosol] + Phosphate [cytosol]. Maltose transport via ABC system (periplasm) (EC 3.6.3.19), encoded by malE [ECIAI1_4262] and malF [ECIAI1_4261] and malG [ECIAI1_4260] and malK [ECIAI1_4264]. Rhea 22134, 22135; MetaNetX MNXR101362.
- Maltose C12H22O11 [periplasm] + Phosphoenolpyruvate [cytosol] -> Maltose 6'-phosphate [cytosol] + Pyruvate [cytosol]. Maltose transport via PEP:Pyr PTS (periplasm), encoded by crr [ECIAI1_2475] and malX [ECIAI1_1672] and ptsH [ECIAI1_2473] and ptsI [ECIAI1_2474]. MetaNetX MNXR101363.
- ATP C10H12N5O13P3 [cytosol] + H2O [cytosol] + L-Methionine Sulfoxide [periplasm] -> ADP C10H12N5O10P2 [cytosol] + H+ [cytosol] + L-Methionine Sulfoxide [cytosol] + Phosphate [cytosol]. L-methionine S-oxide transport via ABC system (periplasm), no gene assigned. MetaNetX MNXR101482.
- ATP C10H12N5O13P3 [cytosol] + H2O [cytosol] + L-methionine-R-sulfoxide [periplasm] -> ADP C10H12N5O10P2 [cytosol] + H+ [cytosol] + L-methionine-R-sulfoxide [cytosol] + Phosphate [cytosol]. L-methionine R-oxide transport via ABC system (periplasm), no gene assigned. MetaNetX MNXR138592.
- D-Mannose 6-phosphate [periplasm] + 2 Phosphate [cytosol] -> D-Mannose 6-phosphate [cytosol] + 2 Phosphate [periplasm]. Mannose-6-phosphate transport via phosphate antiport (periplasm), encoded by uhpT [ECIAI1_3842]. MetaNetX MNXR101384.
- ATP C10H12N5O13P3 [cytosol] + H2O [cytosol] + L-Methionine [periplasm] -> ADP C10H12N5O10P2 [cytosol] + H+ [cytosol] + L-Methionine [cytosol] + Phosphate [cytosol]. L-methionine transport via ABC system (periplasm), encoded by metI [ECIAI1_0200] and metN [ECIAI1_0201] and metQ [ECIAI1_0199]. Rhea 29780, 29779; MetaNetX MNXR101489.
- D-Mannitol [periplasm] + Phosphoenolpyruvate [cytosol] -> D-Mannitol 1-phosphate [cytosol] + Pyruvate [cytosol]. Mannitol transport via PEP:Pyr PTS (periplasm), encoded by mtlA [ECIAI1_3769] and ptsH [ECIAI1_2473] and ptsI [ECIAI1_2474]. MetaNetX MNXR101677.
- H+ [periplasm] + Manganese [periplasm] -> H+ [cytosol] + Manganese [cytosol]. Manganese (Mn+2) transport in via proton symport (periplasm), encoded by mntH [ECIAI1_2457]. Rhea 29007, 29010; MetaNetX MNXR101681.
- ATP C10H12N5O13P3 [cytosol] + H2O [cytosol] + Methanesulfonate [periplasm] -> ADP C10H12N5O10P2 [cytosol] + H+ [cytosol] + Methanesulfonate [cytosol] + Phosphate [cytosol]. Methanesulfonate transport via ABC system (periplasm), encoded by ssuA [ECIAI1_0977] and ssuB [ECIAI1_0974] and ssuC [ECIAI1_0975]. MetaNetX MNXR101741.
- Nicotinate [periplasm] -> Nicotinate [cytosol]. Nicotinic acid uptake (periplasm), no gene assigned. MetaNetX MNXR101808.
- NMN C11H14N2O8P [periplasm] -> NMN C11H14N2O8P [cytosol]. NMN permease (periplasm), encoded by pnuC [ECIAI1_0719]. Rhea 28485, 28483; MetaNetX MNXR101972.
- H2O [cytosol] + NMN C11H14N2O8P [periplasm] -> H+ [cytosol] + Nicotinamide [cytosol] + Alpha-D-Ribose 5-phosphate [cytosol]. NMN transport via NMN glycohydrolase (periplasm) (EC 3.2.2.14), no gene assigned. MetaNetX MNXR101974.
- Fumarate [periplasm] + 2 H+ [periplasm] -> Fumarate [cytosol] + 2 H+ [cytosol]. Fumarate transport via proton symport (2 H) (periplasm), encoded by dctA [ECIAI1_3679]. Rhea 29332, 29334; MetaNetX MNXR99711.
- 2 H+ [periplasm] + Orotate C5H3N2O4 [periplasm] -> 2 H+ [cytosol] + Orotate C5H3N2O4 [cytosol]. Orotate transport via proton symport (2 H) (periplasm), encoded by dctA [ECIAI1_3679]. Rhea 29349, 29348; MetaNetX MNXR102229.
- ATP C10H12N5O13P3 [cytosol] + H2O [cytosol] + Phosphatidylethanolamine (didodecanoyl, n-C12:0) [cytosol] -> ADP C10H12N5O10P2 [cytosol] + H+ [cytosol] + Phosphatidylethanolamine (didodecanoyl, n-C12:0) [periplasm] + Phosphate [cytosol]. Phosphatidylethanolamine transport via ABC system (n-C12:0, periplasm), encoded by msbA [ECIAI1_0955]. MetaNetX MNXR102441.
- ATP C10H12N5O13P3 [cytosol] + H2O [cytosol] + 1,2-didodecanoyl-sn-glycerol 3-phosphate [cytosol] -> ADP C10H12N5O10P2 [cytosol] + H+ [cytosol] + 1,2-didodecanoyl-sn-glycerol 3-phosphate [periplasm] + Phosphate [cytosol]. Phosphatidate transport via ABC system (n-C12:0, periplasm), encoded by msbA [ECIAI1_0955]. MetaNetX MNXR102304.
- ATP C10H12N5O13P3 [cytosol] + H2O [cytosol] + 1,2-ditetradecanoyl-sn-glycerol 3-phosphate [cytosol] -> ADP C10H12N5O10P2 [cytosol] + H+ [cytosol] + 1,2-ditetradecanoyl-sn-glycerol 3-phosphate [periplasm] + Phosphate [cytosol]. Phosphatidate transport via ABC system (n-C14:0, periplasm), encoded by msbA [ECIAI1_0955]. MetaNetX MNXR102305.
- ATP C10H12N5O13P3 [cytosol] + H2O [cytosol] + 1,2-ditetradec-7-enoyl-sn-glycerol 3-phosphate [cytosol] -> ADP C10H12N5O10P2 [cytosol] + H+ [cytosol] + 1,2-ditetradec-7-enoyl-sn-glycerol 3-phosphate [periplasm] + Phosphate [cytosol]. Phosphatidate transport via ABC system (n-C14:1, periplasm), encoded by msbA [ECIAI1_0955]. MetaNetX MNXR102306.
- ATP C10H12N5O13P3 [cytosol] + H2O [cytosol] + Phosphatidylethanolamine (ditetradecanoyl, n-C14:0) [cytosol] -> ADP C10H12N5O10P2 [cytosol] + H+ [cytosol] + Phosphatidylethanolamine (ditetradecanoyl, n-C14:0) [periplasm] + Phosphate [cytosol]. Phosphatidylethanolamine transport via ABC system (n-C14:0, periplasm), encoded by msbA [ECIAI1_0955]. MetaNetX MNXR102442.
- ATP C10H12N5O13P3 [cytosol] + H2O [cytosol] + 1,2-dihexadecanoyl-sn-glycerol 3-phosphate [cytosol] -> ADP C10H12N5O10P2 [cytosol] + H+ [cytosol] + 1,2-dihexadecanoyl-sn-glycerol 3-phosphate [periplasm] + Phosphate [cytosol]. Phosphatidate transport via ABC system (n-C16:0, periplasm), encoded by msbA [ECIAI1_0955]. MetaNetX MNXR102307.
- ATP C10H12N5O13P3 [cytosol] + H2O [cytosol] + 1,2-dihexadec-9-enoyl-sn-glycerol 3-phosphate [cytosol] -> ADP C10H12N5O10P2 [cytosol] + H+ [cytosol] + 1,2-dihexadec-9-enoyl-sn-glycerol 3-phosphate [periplasm] + Phosphate [cytosol]. Phosphatidate transport via ABC system (n-C16:1, periplasm), encoded by msbA [ECIAI1_0955]. MetaNetX MNXR102308.
- ATP C10H12N5O13P3 [cytosol] + H2O [cytosol] + 1,2-dioctadecanoyl-sn-glycerol 3-phosphate [cytosol] -> ADP C10H12N5O10P2 [cytosol] + H+ [cytosol] + 1,2-dioctadecanoyl-sn-glycerol 3-phosphate [periplasm] + Phosphate [cytosol]. Phosphatidate transport via ABC system (n-C18:0, periplasm), encoded by msbA [ECIAI1_0955]. MetaNetX MNXR102309.
- ATP C10H12N5O13P3 [cytosol] + H2O [cytosol] + 1,2-dioctadec-11-enoyl-sn-glycerol 3-phosphate [cytosol] -> ADP C10H12N5O10P2 [cytosol] + H+ [cytosol] + 1,2-dioctadec-11-enoyl-sn-glycerol 3-phosphate [periplasm] + Phosphate [cytosol]. Phosphatidate transport via ABC system (n-C18:1, periplasm), encoded by msbA [ECIAI1_0955]. MetaNetX MNXR102310.
- H+ [periplasm] + Phenylacetaldehyde [periplasm] <-> H+ [cytosol] + Phenylacetaldehyde [cytosol]. Phenylacetaldehyde reversible transport via proton symport (periplasm), no gene assigned. MetaNetX MNXR102313.
- ATP C10H12N5O13P3 [cytosol] + H2O [cytosol] + Phosphatidylethanolamine (ditetradec-7-enoyl, n-C14:1) [cytosol] -> ADP C10H12N5O10P2 [cytosol] + H+ [cytosol] + Phosphatidylethanolamine (ditetradec-7-enoyl, n-C14:1) [periplasm] + Phosphate [cytosol]. Phosphatidylethanolamine transport via ABC system (n-C14:1, periplasm), encoded by msbA [ECIAI1_0955]. MetaNetX MNXR102443.
- ATP C10H12N5O13P3 [cytosol] + H2O [cytosol] + Phosphatidylethanolamine (dihexadecanoyl, n-C16:0) [cytosol] -> ADP C10H12N5O10P2 [cytosol] + H+ [cytosol] + Phosphatidylethanolamine (dihexadecanoyl, n-C16:0) [periplasm] + Phosphate [cytosol]. Phosphatidylethanolamine transport via ABC system (n-C16:0, periplasm), encoded by msbA [ECIAI1_0955]. MetaNetX MNXR102444.
- Sodium [periplasm] + (R)-Pantothenate [periplasm] -> Sodium [cytosol] + (R)-Pantothenate [cytosol]. Pantothenate sodium symporter (periplasm), encoded by panF [ECIAI1_3401]. Rhea 29927, 29930; MetaNetX MNXR103054.
- Propanal [cytosol] <-> Propanal [periplasm]. Propanal transport via channel (periplasm), no gene assigned. MetaNetX MNXR103071.
- Sodium [periplasm] + Propionate (n-C3:0) [periplasm] -> Sodium [cytosol] + Propionate (n-C3:0) [cytosol]. Na+/Propionate symporter (periplasm), encoded by putP [ECIAI1_1061]. MetaNetX MNXR103093.
- ATP C10H12N5O13P3 [cytosol] + H2O [cytosol] + Phosphatidylethanolamine (dihexadec-9enoyl, n-C16:1) [cytosol] -> ADP C10H12N5O10P2 [cytosol] + H+ [cytosol] + Phosphatidylethanolamine (dihexadec-9enoyl, n-C16:1) [periplasm] + Phosphate [cytosol]. Phosphatidylethanolamine transport via ABC system (n-C16:1, periplasm), encoded by msbA [ECIAI1_0955]. MetaNetX MNXR102445.
- ATP C10H12N5O13P3 [cytosol] + H2O [cytosol] + Phosphatidylethanolamine (dioctadecanoyl, n-C18:0) [cytosol] -> ADP C10H12N5O10P2 [cytosol] + H+ [cytosol] + Phosphatidylethanolamine (dioctadecanoyl, n-C18:0) [periplasm] + Phosphate [cytosol]. Phosphatidylethanolamine transport via ABC system (n-C18:0, periplasm), encoded by msbA [ECIAI1_0955]. MetaNetX MNXR102450.
- H+ [periplasm] + Phenylpropanoate [periplasm] <-> H+ [cytosol] + Phenylpropanoate [cytosol]. 3-phenylpropionate transport via proton symport, reversible (periplasm), encoded by hcaT [ECIAI1_2588]. MetaNetX MNXR103135.
- ATP C10H12N5O13P3 [cytosol] + H2O [cytosol] + Phosphatidylethanolamine (dioctadec-11-enoyl, n-C18:1) [cytosol] -> ADP C10H12N5O10P2 [cytosol] + H+ [cytosol] + Phosphatidylethanolamine (dioctadec-11-enoyl, n-C18:1) [periplasm] + Phosphate [cytosol]. Phosphatidylethanolamine transport via ABC system (n-C18:1, periplasm), encoded by msbA [ECIAI1_0955]. MetaNetX MNXR102459.
- Ornithine [cytosol] + Putrescine [periplasm] <-> Ornithine [periplasm] + Putrescine [cytosol]. Putrescine/ornithine antiporter (periplasm), encoded by potE [ECIAI1_0668]. Rhea 28828, 28830; MetaNetX MNXR103336.
- L-Arginine [periplasm] + Ornithine [cytosol] <-> L-Arginine [cytosol] + Ornithine [periplasm]. Arginine/ornithine antiporter (periplasm), encoded by ydgI [ECIAI1_1655]. Rhea 34994, 34993; MetaNetX MNXR95946.
- Agmatine [cytosol] + L-Arginine [periplasm] <-> Agmatine [periplasm] + L-Arginine [cytosol]. Arginine/agmatine antiport (periplasm), encoded by adiC [ECIAI1_4345]. Rhea 29654, 29653; MetaNetX MNXR95938.
- L-Arginine [cytosol] + H+ [periplasm] -> L-Arginine [periplasm] + H+ [cytosol]. L-arginine transport out via proton antiport (cytoplasm to periplasm), encoded by argO [ECIAI1_3043]. MetaNetX MNXR95954.
- L-Arginine [periplasm] + ATP C10H12N5O13P3 [cytosol] + H2O [cytosol] -> ADP C10H12N5O10P2 [cytosol] + L-Arginine [cytosol] + H+ [cytosol] + Phosphate [cytosol]. L-arginine transport via ABC system (periplasm) (EC 3.6.3.21), encoded by artI [ECIAI1_0902] and artJ [ECIAI1_0899] and artM [ECIAI1_0900] and artP [ECIAI1_0903] and artQ [ECIAI1_0901]. Rhea 29880, 29882; MetaNetX MNXR95952.
- ATP C10H12N5O13P3 [cytosol] + H2O [cytosol] + L-Prolinylglycine [periplasm] -> ADP C10H12N5O10P2 [cytosol] + H+ [cytosol] + Phosphate [cytosol] + L-Prolinylglycine [cytosol]. L-Prolinylglycine (Pro-Gly) transport via ABC system (periplasm), encoded by dppA [ECIAI1_3703] and dppB [ECIAI1_3701] and dppC [ECIAI1_3700] and dppD [ECIAI1_3699] and dppF [ECIAI1_3698]. MetaNetX MNXR103190.
- ATP C10H12N5O13P3 [cytosol] + H2O [cytosol] + L-Proline [periplasm] -> ADP C10H12N5O10P2 [cytosol] + H+ [cytosol] + Phosphate [cytosol] + L-Proline [cytosol]. L-proline transport via ABC system (periplasm), encoded by proV [ECIAI1_2773] and proW [ECIAI1_2774] and proX [ECIAI1_2775]. Rhea 29816, 29817; MetaNetX MNXR103210.
- H+ [periplasm] + L-Proline [periplasm] <-> H+ [cytosol] + L-Proline [cytosol]. L-proline reversible transport via proton symport (periplasm), encoded by proP [ECIAI1_4340]. Rhea 28963, 28964; MetaNetX MNXR103211.
- Sodium [periplasm] + L-Proline [periplasm] -> Sodium [cytosol] + L-Proline [cytosol]. Na+/Proline-L symporter (periplasm), encoded by putP [ECIAI1_1061]. Rhea 28968, 28969; MetaNetX MNXR103197.
- ATP C10H12N5O13P3 [cytosol] + H2O [cytosol] + Putrescine [periplasm] -> ADP C10H12N5O10P2 [cytosol] + H+ [cytosol] + Phosphate [cytosol] + Putrescine [cytosol]. Putrescine transport via ABC system (periplasm) (EC 3.6.3.31), encoded by (potF [ECIAI1_0893] and potG [ECIAI1_0894] and potH [ECIAI1_0895] and potI [ECIAI1_0896]) or (potA [ECIAI1_1163] and potB [ECIAI1_1162] and potC [ECIAI1_1161] and potD [ECIAI1_1160]) or (ydcS [ECIAI1_1436] and ydcT [ECIAI1_1437] and ydcU [ECIAI1_1438] and ydcV [ECIAI1_1439]). Rhea 29998, 29996; MetaNetX MNXR103338.
- H+ [periplasm] + Putrescine [periplasm] -> H+ [cytosol] + Putrescine [cytosol]. Putrescine transport in via proton symport, encoded by puuP [ECIAI1_1321] or potE [ECIAI1_0668]. Rhea 28891, 28892; MetaNetX MNXR103340.
- Pyridoxamine [periplasm] -> Pyridoxamine [cytosol]. Pyridoxamine import, no gene assigned. Rhea 28468, 28467; MetaNetX MNXR103358.
- Pyridoxine [periplasm] -> Pyridoxine [cytosol]. Pyridoxine import, no gene assigned. Rhea 28472, 28470; MetaNetX MNXR103364.
- Pyridoxal [periplasm] -> Pyridoxal [cytosol]. Pyridoxal import, no gene assigned. Rhea 28462, 28465; MetaNetX MNXR103370.